A KEGG ortholog group

[Functional classification]
- KEGG Orthology (KO) > Brite Hierarchies > Protein families: genetic information processing > Messenger RNA biogenesis
- Enzymes > 5. Isomerases > 5.6  Isomerases altering macromolecular conformation > 5.6.2  Enzymes altering nucleic acid conformation > 5.6.2.6  RNA 3'-5' helicase
- Messenger RNA biogenesis > Eukaryotic type > mRNA surveillance and transport factors > Transport factors > eIF4F and regulatory proteins

Name of this ortholog: antiviral helicase SLH1
KEGG ortholog K18664
Symbol: SLH1
EC: 5.6.2.6

[Genes in model organisms]
- Saccharomyces cerevisiae (budding yeast): SLH1
- Schizosaccharomyces pombe (fission yeast): rqt2

[Cross-references]
- GO: 0034458

[References]
- Searfoss A et al. Linking the 3' poly(A) tail to the subunit joining step of translation initiation: relations of Pab1p, eukaryotic translation initiation factor 5b (Fun12p), and Ski2p-Slh1p. Mol Cell Biol 21:4900-8 (2001) PMID:11438647
